Organism: Mus musculus
Source: CORUM 5.0

Subunits:
1. Hoxb8
2. Pbx2

Complex: Hoxb8-Pbx2 complex